MNXR191806: reaction in the MetaNetX namespace

Reaction: beta-D-GlcA-(1->4)-beta-D-GlcA-(1->3)-alpha-D-GalNAc-(1->6)-alpha-D-GalNAc-PP-Und (MNXM1106920) [side 1] = beta-D-GlcA-(1->4)-beta-D-GlcA-(1->3)-alpha-D-GalNAc-(1->6)-alpha-D-GalNAc-PP-Und (MNXM1106920) [side 2]
Mass and charge balanced. Transport between compartments.

The same reaction in each source database:
- MetaCyc TRANS-RXN-322: beta-D-GlcA-(1->4)-beta-D-GlcA-(1->3)-alpha-D-GalNAc-(1->6)-alpha-D-GalNAc-PP-Und [inside] => beta-D-GlcA-(1->4)-beta-D-GlcA-(1->3)-alpha-D-GalNAc-(1->6)-alpha-D-GalNAc-PP-Und [outside]
- ModelSEED rxn43994: beta-D-GlcA-(1->4)-beta-D-GlcA-(1->3)-alpha-D-GalNAc-(1->6)-alpha-D-GalNAc-diphospho-ditrans,octacis-undecaprenol [inside] = beta-D-GlcA-(1->4)-beta-D-GlcA-(1->3)-alpha-D-GalNAc-(1->6)-alpha-D-GalNAc-diphospho-ditrans,octacis-undecaprenol [outside]
